Text mining of the figure suggests these Homo sapiens genes: ABCD3, ABCD2, ABCD1, ACOX1
Text mining of the figure suggests these Mus musculus genes: Abcd3, Abcd2, Abcd1, Acox1

Caption: Very long chain fatty acids (VLCFA) are activated to acyl-CoA and imported by peroxisomes for β-oxidation. Each cycle of fatty acid oxidation shortens the acyl chain by 2 carbons with the thiolytic cleavage of the terminal acetyl-CoA.
Paper: Peroxisomes as Cellular Adaptors to Metabolic and Environmental Stress. Anyuan He, et al. Trends Cell Biol. ;31(8):656-670. PMC8566112, F5
Pathway figure: Peroxisomal Beta-oxidation pathway
